# octanoyl-[acp]:NADP+ trans-2-oxidoreductase
KEGG reaction R04959

Equation
Octanoyl-[acp] + NADP+ <=> trans-Oct-2-enoyl-[acp] + NADPH + H+

Compounds
  NADPH (C00005, C21H30N7O17P3)
  NADP+ (C00006, C21H29N7O17P3)
  H+ (C00080, H)
  trans-Oct-2-enoyl-[acp] (C05751, C8H13OSR)
  Octanoyl-[acp] (C05752, C8H15OSR)

Substrate-product pairs
  NADPH / NADP+ (RC00001)
  trans-Oct-2-enoyl-[acp] / Octanoyl-[acp] (RC00052)

Pathways
  Fatty acid biosynthesis (map00061)
  Metabolic pathways (map01100)
  Fatty acid metabolism (map01212)

Modules
  Fatty acid biosynthesis, elongation (M00083)

Enzymes
  enoyl-[acyl-carrier-protein] reductase (NADPH, Si-specific) (EC 1.3.1.10)
  enoyl-[acyl-carrier-protein] reductase (NADPH) (EC 1.3.1.104)
  enoyl-[acyl-carrier-protein] reductase (NADPH, Re-specific) (EC 1.3.1.39)
  fatty-acid synthase system (EC 2.3.1.85)
  fatty-acyl-CoA synthase system (EC 2.3.1.86)
  (EC 1.3.1.-)

Orthologs
  enoyl-[acyl-carrier protein] reductase I (fabI, K00208): Arabidopsis MOD1; E. coli fabI
  fatty acid synthase, animal type (FASN, K00665): human FASN
  fatty acid synthase subunit beta, fungi type (FAS1, K00668): budding yeast FAS1
  mitochondrial enoyl-[acyl-carrier protein] reductase / trans-2-enoyl-CoA reductase (MECR, NRBF1, K07512): human MECR; budding yeast ETR1; Arabidopsis AT3G45770
  enoyl-[acyl-carrier protein] reductase III (fabL, K10780)
